1-Methyladenosine (cpd01637) in ModelSEED biochemistry

formula C11H16N5O4, charge 1, mass 281.0; SMILES Cn1cnc2c(ncn2[C@@H]2O[C@H](CO)[C@@H](O)[C@H]2O)c1=[NH2+]; InChIKey GFYLSDSUCHVORB-IOSLPCCCSA-O

Synonyms: m1a

KEGG C02494; MetaCyc 1-METHYLADENOSINE; ChEBI 16020

Consumed in:
- H2O + 1-Methyladenosine <=> D-Ribose + 1-Methyladenine (rxn02741, EC 3.2.2.13)
- H2O + 1-Methyladenosine <=> 1-Methyladenine + beta-D-Ribofuranose (rxn15433, EC 3.2.2.13)
- H2O + 1-Methyladenosine <=> 1-Methyladenine + RIBOSE (rxn16848, EC 3.2.2.13)
- H2O + 1-Methyladenosine <=> D-Ribose + N1-methyladenine (rxn45941, EC 3.2.2.13)